MNXR119522: 4-O-acetyl-UDP-N-acetylglucosamine 2-epimerase (hydrolyzing)

Reaction: 4-O-acetyl-UDP-N-acetylglucosamine + H2O = UDP + 4-O-acetyl-N-acetylmannosamine + H(+)
Mass and charge balanced.
Compounds:
- 4-O-acetyl-UDP-N-acetylglucosamine (MNXM1100398; metacycM:CPD-16879), C19H27N3O18P2, charge -2, SMILES CC(=O)N[C@H]1[C@@H](OP(=O)([O-])OP(=O)([O-])OC[C@H]2O[C@@H](N3C=CC(=O)NC3=O)[C@H](O)[C@@H]2O)O[C@H](CO)[C@@H](OC(C)=O)[C@@H]1O
- H2O (WATER; mnx:WATER), H2O, charge 0, SMILES [H]O[H]
- UDP (MNXM1102128; chebi:58223), C9H11N2O12P2, charge -3, SMILES O=C1C=CN([C@@H]2O[C@H](COP(=O)([O-])OP(=O)([O-])[O-])[C@@H](O)[C@H]2O)C(=O)N1
- 4-O-acetyl-N-acetylmannosamine (MNXM147834; metacycM:CPD-16880), C10H17NO7, charge 0, SMILES CC(=O)N[C@H]1[C@@H](O)[C@H](OC(C)=O)[C@@H](CO)O[C@@H]1O
- H(+) (MNXM1; mnx:PROTON), H, charge 1, SMILES [H+]
EC numbers: 3.2.1

The same reaction in each source database:
- MetaCyc RXN-15653 (4-O-acetyl-UDP-N-acetylglucosamine 2-epimerase (hydrolyzing)): 4-O-acetyl-UDP-N-acetylglucosamine + H2O => 4-O-acetyl-N-acetylmannosamine + UDP + H+
- ModelSEED rxn46780 (4-O-acetyl-UDP-N-acetylglucosamine 2-epimerase (hydrolyzing)): H2O + 4-O-acetyl-UDP-N-acetylglucosamine = UDP + 4-O-acetyl-N-acetylmannosamine
